SynGO synapse annotation of P2rx1
GO-CAM causal activity model. Organism: Rattus norvegicus.
Rationale: The paper defines pharmacological finger print to implicate P2Y receptors in modulation of transmitter release. Selected figures independently show subcellular fractionation/western blotting and immunocytochemical staining of isolated synaptosomes. Using commercial antibodies characterized for selective signal upon recombinant expression of cDNA the authors evidence both pre (Figure 5C) and post (6B) synaptic localization. 27/10/2017 Pim - The functional data shown in Figs.1-3 is not specific at the gene paralog level. Gene level involvement is inferred from the integration of gene expression data that assumes that the effects shown with non-specific pharmacological tools are mediated by the gene with the highest expression. - I agree to making this BP annotation w/o direct gene level intervention to capture the involvement of purinergic receptors at the synapse. - Two annotations will be made in this phase of the project relating to the data in Fig.3 ('regulation of presynaptic cytosolic calcium levels (GO:0099509)') and in Fig.1-2 ('regulation of SV exocytosis') - The signaling role of the receptors ('purinergic receptor signaling pathway (GO:0035587)') will be implemented in next phase of the project.. Experimental description: Materials and methods: Male Wistar (6-8 weeks of age 140-160g; Harlan Iberica, Barcelona, Spain) were used throughout this study.......

Annotated activities:
1. activity of P2rx1 [PMID 16000618]
   part of: regulation of presynaptic cytosolic calcium ion concentration (occurs in glutamatergic synapse (part of hippocampal formation)) [PMID 16000618]

Gene products: P2rx1